Kinetic measurements of one enzymatic reaction
Burkholderia xenovorans: 2,6-dioxo-6-phenylhexa-3-enoate hydrolase (EC 3.7.1.8). Source: Purification and Preliminary Characterization of a Serine Hydrolase Involved in the Microbial Degradation of Polychlorinated Biphenyls (PMID 9722515).
  - forward direction; rate law Michaelis-Menten; recombinant; pH 7.5, 24.9 °C; kcat 7.5 ± 0.1 s^-1, kcat/Km(2-Hydroxy-6-oxo-6-tert-butyl-2,4-dienoate) 5.6e+06 ± 3e+05 M^-1 s^-1, concentration(2-Hydroxy-6-oxo-6-tert-butyl-2,4-dienoate) 1e-05 M, Km(2-Hydroxy-6-oxo-6-tert-butyl-2,4-dienoate) 1.4e-06 ± 8e-08 M

Reaction: H2O + 2-Hydroxy-6-oxo-6-tert-butyl-2,4-dienoate <-> 2-Hydroxy-2,4-pentadienoate + 2-Dimethyl propanoic acid (SABIO-RK)